MNXR158111: (3R)-3-Hydroxybutanoyl-[acyl-carrier-protein] hydro-lyase

Reaction: Trans Dodec 2 enoyl acyl carrier protein + H2O = R 3 Hydroxydodecanoyl acyl carrier protein
Not balanced or not checked.

The same reaction in each source database:
- BiGG HDDHL5m ((3R)-3-Hydroxybutanoyl-[acyl-carrier-protein] hydro-lyase): H2O H2O + Trans Dodec 2 enoyl acyl carrier protein C12H21OX = R  3 Hydroxydodecanoyl acyl carrier protein C12H23O2X
